NRARP: innate immunity interactions
Curated in InnateDB. Organism: Homo sapiens.

- IKBKG interacts with NRARP (physical association). protein array, PMID 20098747